Left side:
- ribostamycin [ribostamycin(4+)]: CHEBI:65028; formula C17H38N4O10, charge 4; SMILES [NH3+]C[C@H]1O[C@H](O[C@H]2[C@H](O[C@@H]3O[C@H](CO)[C@@H](O)[C@H]3O)[C@@H](O)[C@H]([NH3+])C[C@@H]2[NH3+])[C@H]([NH3+])[C@@H](O)[C@@H]1O
- ATP [ATP(4−)]: CHEBI:30616; formula C10H12N5O13P3, charge -4; SMILES Nc1ncnc2c1ncn2[C@@H]1O[C@H](COP(=O)([O-])OP(=O)([O-])OP(=O)([O-])[O-])[C@@H](O)[C@H]1O
Right side:
- 4'-adenylylribostamycin [4'-adenylylribostamycin(3+)]: CHEBI:233204; formula C27H49N9O16P, charge 3; SMILES Nc1ncnc2c1ncn2[C@@H]1O[C@H](COP(=O)([O-])O[C@H]2[C@H](O)[C@@H]([NH3+])[C@@H](O[C@H]3[C@H](O[C@@H]4O[C@H](CO)[C@@H](O)[C@H]4O)[C@@H](O)[C@H]([NH3+])C[C@@H]3[NH3+])O[C@@H]2C[NH3+])[C@@H](O)[C@H]1O
- diphosphate [diphosphate(3−)]: CHEBI:33019; formula HO7P2, charge -3; SMILES O=P([O-])([O-])OP(=O)([O-])O
Reaction SMILES (left to right): [H][C@@]1(O[C@@H]2[C@@H](O)[C@H]([NH3+])C[C@H]([NH3+])[C@H]2O[C@H]2O[C@H](C[NH3+])[C@@H](O)[C@H](O)[C@H]2[NH3+])O[C@H](CO)[C@@H](O)[C@H]1O.NC1=NC=NC2=C1N=CN2[C@@H]1O[C@H](COP(=O)([O-])OP(=O)([O-])OP(=O)([O-])[O-])[C@@H](O)[C@H]1O>>NC1=NC=NC2=C1/N=C\N2[C@@H]1O[C@H](COP(=O)([O-])O[C@H]2[C@H](O)[C@@H]([NH3+])[C@@H](O[C@H]3[C@H](O[C@@H]4O[C@H](CO)[C@@H](O)[C@H]4O)[C@@H](O)[C@H]([NH3+])C[C@@H]3[NH3+])O[C@@H]2C[NH3+])[C@@H](O)[C@H]1O.O=P([O-])([O-])OP(=O)([O-])O
Status: approved, chemically balanced.

Enzymes curated in Swiss-Prot (2 proteins, 2 organisms):
- Staphylococcus aureus: knt, Aminoglycoside nucleotidyltransferase (4') (P05057; experimental; PMID:21040710)
- Bacillus sp: knt, Aminoglycoside nucleotidyltransferase (4') (P05058; by similarity)

Literature: PMID:21040710

These participants make up RHEA:83683: ribostamycin + ATP = 4'-adenylylribostamycin + diphosphate
